RHEA:36607: L-arginine hydroxylase

Enzyme classification: EC 1.14.11.41, L-arginine hydroxylase
Equation: L-arginine + 2-oxoglutarate + O2 = (2S,3S)-hydroxyarginine + succinate + CO2
Left side:
- L-arginine [L-argininium(1+)]: CHEBI:32682; formula C6H15N4O2, charge 1; SMILES NC(=[NH2+])NCCC[C@H]([NH3+])C(=O)[O-]
- 2-oxoglutarate [2-oxoglutarate(2−)]: CHEBI:16810; formula C5H4O5, charge -2; SMILES O=C([O-])CCC(=O)C(=O)[O-]
- O2 [dioxygen]: CHEBI:15379; formula O2, charge 0; SMILES O=O
Right side:
- (2S,3S)-hydroxyarginine [(3S)-3-hydroxy-L-arginine(1+)]: CHEBI:73938; formula C6H15N4O3, charge 1; SMILES NC(=[NH2+])NCC[C@H](O)[C@H]([NH3+])C(=O)[O-]
- succinate [succinate(2−)]: CHEBI:30031; formula C4H4O4, charge -2; SMILES O=C([O-])CCC(=O)[O-]
- CO2 [carbon dioxide]: CHEBI:16526; formula CO2, charge 0; SMILES O=C=O
Reaction SMILES (left to right): NC(=[NH2+])NCCC[C@H]([NH3+])C(=O)[O-].O=C([O-])CCC(=O)C(=O)[O-].O=O>>NC(=[NH2+])NCC[C@H](O)[C@H]([NH3+])C(=O)[O-].O=C([O-])CCC(=O)[O-].O=C=O
Status: approved, chemically balanced.
Gene Ontology function: GO:0102525 2-oxoglutarate, L-arginine oxygenase (succinate-forming) activity
Cross-references: MetaCyc RXN-14542; KEGG R09363

Enzymes curated in Swiss-Prot (2 proteins, 2 organisms):
- Catenulispora acidiphila (strain DSM 44928 / JCM 14897 / NBRC 102108 / NRRL B-24433 / ID139908): Caci_3456, L-ornithine/L-arginine 3-hydroxylase (C7Q942; experimental)
- Streptomyces vinaceus: vioC, Alpha-ketoglutarate-dependent L-arginine hydroxylase (Q6WZB0; experimental; PMID:15368580, PMID:15368582, PMID:19490124)

Literature: PMID:15368582, PMID:15368580, PMID:19490124
